Pathway: chorismate biosynthesis
Organism: Prochlorococcus marinus (strain MIT 9312)

Class: Metabolic intermediate biosynthesis

Sub-pathway: chorismate from D-erythrose 4-phosphate and phosphoenolpyruvate
Step 2 of 7: 3-dehydroquinate synthase, gene aroB (PMT9312_0682), UniProt Q31BK2, EC 4.2.3.4
  7-phospho-2-dehydro-3-deoxy-D-arabino-heptonate = 3-dehydroquinate + phosphate [RHEA:21968]
  Cofactors: Co(2+), Zn(2+), NAD(+)
  Location: Cytoplasm
  Evidence for the pathway: by sequence model
Step 4 of 7: Shikimate dehydrogenase (NADP(+)), gene aroE (PMT9312_1798), UniProt Q317T6, EC 1.1.1.25
  shikimate + NADP(+) = 3-dehydroshikimate + NADPH + H(+) [RHEA:17737]
  Function: Involved in the biosynthesis of the chorismate, which leads to the biosynthesis of aromatic amino acids. Catalyzes the reversible NADPH linked reduction of 3-dehydroshikimate (DHSA) to yield shikimate (SA).
  Evidence for the pathway: by sequence model
Step 6 of 7: 3-phosphoshikimate 1-carboxyvinyltransferase, gene aroA (PMT9312_0613), UniProt Q31BS1, EC 2.5.1.19
  3-phosphoshikimate + phosphoenolpyruvate => 5-O-(1-carboxyvinyl)-3-phosphoshikimate + phosphate [RHEA:21256]
  Location: Cytoplasm
  Function: Catalyzes the transfer of the enolpyruvyl moiety of phosphoenolpyruvate (PEP) to the 5-hydroxyl of shikimate-3-phosphate (S3P) to produce enolpyruvyl shikimate-3-phosphate and inorganic phosphate.
  Evidence for the pathway: by sequence model
Step 7 of 7: Chorismate synthase, gene aroC (PMT9312_0226), UniProt Q31CV7, EC 4.2.3.5
  5-O-(1-carboxyvinyl)-3-phosphoshikimate = chorismate + phosphate [RHEA:21020]
  Cofactors: FMNH2
  Evidence for the pathway: by sequence model
